Pathway: dTTP biosynthesis
Organism: Streptococcus pyogenes serotype M5 (strain Manfredo)

Class: Pyrimidine metabolism

Member: Thymidylate synthase, gene thyA (SpyM51120), UniProt A2RF20, EC 2.1.1.45
  dUMP + (6R)-5,10-methylene-5,6,7,8-tetrahydrofolate = 7,8-dihydrofolate + dTMP [RHEA:12104]
  Location: Cytoplasm
  Function: Catalyzes the reductive methylation of 2'-deoxyuridine-5'-monophosphate (dUMP) to 2'-deoxythymidine-5'-monophosphate (dTMP) while utilizing 5,10-methylenetetrahydrofolate (mTHF) as the methyl donor and reductant in the reaction, yielding dihydrofolate (DHF) as a by-product. This enzymatic reaction provides an intracellular de novo source of dTMP, an essential precursor for DNA biosynthesis.
  Evidence for the pathway: by sequence model
